Organism: Homo sapiens
Source: CORUM
Cell line: in vitro
Purification: electrophoretic mobility shift assay
Reference: PMID 1323763

Subunits (1):
- RXRA (retinoid X receptor alpha): Retinoic acid receptor RXR-alpha

Complex: RXRA complex
The authors investigated the effect of 9-cis-retinoic acid on RXRA binding to natural and synthetic response elements. In the presence of 9-cis-retinoic acid, DNA binding and transcription activation of the RXRA complex was dramatically increased. Experiment shows that activated RXR homodimers are able to regulate complex metabolic pathways in vivo (PMID 15997096).
Synonyms: NR2B1 complex
Functions: nucleus; cellular response to hormone stimulus; positive regulation of DNA-templated transcription; cellular response to retinoic acid
Drugs: Using HEK293 cells, it was shown that the formation of a RXRA homodimer and transcription activity of the RXRA omplex is increased by alitretinoin (9-cis retinoic acid) (PMID: 1323763). Using BRET assays, it was shown that the formation of RXRA homodimers is activated by bexarotene (PMID: 24117438).
